MNXR157111: Exchange of Sphingomyelin (D18:1/21:0)

Reaction: Sm (D18:1/21:0), Sphingomyelin (MNXM744896) [side 1] = Sm (D18:1/21:0), Sphingomyelin (MNXM744896) [side 2]
Mass and charge balanced. Transport between compartments.

The same reaction in each source database:
- BiGG EX_sphmyln18121_hs_e (Exchange of Sphingomyelin (D18:1/21:0)): Sm (D18:1/21:0), Sphingomyelin [model boundary] = Sm (D18:1/21:0), Sphingomyelin [extracellular]
- BiGG SPHMYLN18121_hs_SECt (Transport of Sphingomyelin (D18:1/21:0)): Sm (D18:1/21:0), Sphingomyelin [extracellular] = Sm (D18:1/21:0), Sphingomyelin [cytosol]
